Relations of Homo sapiens MIR4482 in Comparative Toxicogenomics Database, through Pathway Commons

MIR4482 is affected by beryllium sulfate [PMID 33197057]; sodium arsenite [PMID 28972549, 34032870].